Reaction: 1,1,1-Trichloro-2,2-bis(4-chlorophenyl)ethane <-> Cl- + 1,1-Dichloro-2,2-bis(4'-chlorophenyl)ethane (SABIO-RK)
Pathways: DDT degradation
KEGG Reaction: R05476